Dinoflagellate luciferin (cpd20952) in ModelSEED biochemistry

formula C33H38N4O6, charge -2, mass 588.0; SMILES C=CC1=C(C)C(=O)NC1Cc1[nH]c(Cc2[nH]c3c(c2C)C(=O)C/C3=C2/N[C@H](C(=O)[O-])[C@@H](C)[C@@H]2CCC(=O)[O-])c(CC)c1C; InChIKey QUHVVVWAQMRCSJ-IXXPHHLHSA-L

Synonyms: (2S,3S,4S,5Z)-4-(2-carboxylatoethyl)-5-[2-({5-[(3-ethenyl-4-methyl-5-oxo-2,5-dihydro-1H-pyrrol-2-yl)methyl]-3-ethyl-4-methyl-1H-pyrrol-2-yl}methyl)-3-methyl-4-oxo-4,5-dihydrocyclopenta[b]pyrrol-6(1H)-ylidene]-3-methylpyrrolidinium-2-carboxylate; reduced dinoflagellate luciferin

KEGG C19704; MetaCyc CPD-13067; ChEBI 61796

Formed in:
- O2 + Chlorophyllide <=> Mg + Dinoflagellate luciferin (rxn45869)
Consumed in:
- O2 + Dinoflagellate luciferin <=> H2O + hn + Oxidized dinoflagellate luciferin (rxn16415, EC 1.13.12.18)
- O2 + Dinoflagellate luciferin <=> H2O + H+ + Oxidized dinoflagellate luciferin + Sulfur-Acceptors (rxn49845)